Roles of Nanog in Cancer
Insights into the Nanog gene: A propeller for stemness in primitive stem cells. Wei Zhang, et al. Int J Biol Sci. 2016;12(11):1372-1381. PMC5118783, Figure 3

Roles of Nanog in Cancer. Collaborating with c-myc, Oct4 and Sox2, Nanog regulates self-renewal, proliferation, epithelial-mesenchymal transition (EMT) and metastasis of cancer cells through miscellaneous pathways. Nanog expression is regulated by c-Jun/β-catenin and can be suppressed by p53. Consistently, miR-21 can activate Nanog pathway by direct inhibition of p53.

Candidate Homo sapiens genes, from OCR of the figure and alias matching: SOX2, NANOG, STAT3, CTNNB1
